Pathway figure: Novel Therapies of Hepatitis B and D
Paper: Novel Therapies of Hepatitis B and D. Iman Waheed Khan, et al. Microorganisms. 2021 Dec;9(12):2607. PMC8707465, F2

Caption: HBV life cycle in a hepatocyte. Entry inhibitors target the NTCP receptor on hepatocytes and hence prevent the entry of virion into the cell altogether. cccDNA inhibitors either act by targeting the HBx protein which leads to smc5/6 degrading cccDNA or by using the CRISPR/Cas9 nucleases system to break apart the cccDNA. Silencing RNAs (siRNAs) play a role in the destruction of newly formed RNAs. Antisense oligonucleotides (ASO) work against the mRNAs and stop them from reaching the translation step. Capsid assembly modulators cause the production of defected or empty nucleocapsids which fail to further produce new cccDNA or virions. Nucleic acid polymers (NAPs) block the assembly and the secretion of spherical SVP. The release of subviral filaments and virions is not affected []. Immunomodulators boost the immune system to attack the virus. HSPG: Heparan Sulfate Proteoglycans, NTCP: Sodium Taurocholate Cotransporting Polypeptide, EGFR: Epidermal Growth Factor Receptor, NPS: Nuclear Pore Complex, rcDNA: relaxed circular DNA, cccDNA: covalently closed circular DNA, ORFs: Open Reading Frames, dslDNA: double-stranded linear DNA, siRNAs: small interfering RNA, ASO: Anti-sense Oligonucleotide, S, M, L HBsAg: Small, Medium, Large HBsAg, ER: Endoplasmic Reticulum, ESCRT-MVBs pathway: Endosomal Sorting Complex Required for Transport.
